NGK1 is a GlcNAc kinase involved in UDP-GlcNAc biosynthesis, part of chitin biosynthesis
GO-CAM causal activity model. Organism: Saccharomyces cerevisiae S288C.
Gene products: NGK1

Activities:
1. N-acetylglucosamine kinase activity, enabled by NGK1 [direct assay, mutant phenotype: PMID 36216916]
   part of: UDP-N-acetylglucosamine biosynthetic process (part of chitin biosynthetic process) [PMID 38622055]
Other statements:
- NGK1 (active in cellular_component) [no data found: GO_REF:0000015]